Pathway figure: Activation of PI3K/AKT/PTEN signaling pathway results in resistance to endocrine therapy and CDK4/6 inhibitors
Paper: Precision diagnosis and treatment of PI3K/AKT/PTEN signaling pathway in HR-positive advanced breast cancer: perspectives from Chinese experts. Chengcheng Gong, et al. Transl Breast Cancer Res. 2025;6(NA). PMC12593991, F1
Text mining of the figure suggests these Homo sapiens genes: PTEN, MDM2, TSC2, CDK4, CDK6, CCND1

Caption: The activation of PI3K/AKT/PTEN signaling pathway results in resistance to endocrine therapy and CDK4/6 inhibitors. AKT, protein kinase B; CDK4/6, cyclin-dependent kinase 4/6; DNA, deoxyribonucleic acid; E, estrogen; ER, estrogen receptor; GSK3, glycogen synthase kinase 3; HER2, human epidermal growth factor receptor 2; MAPK, mitogen-activated protein kinase; MDM2, murine double minute 2; MEK, MEK signaling protein; mTOR, mammalian target of rapamycin; mTORC1, mammalian target of rapamycin complex 1; P, phosphatase; PI3K, phosphoinositide 3-kinase; PTEN, phosphatase and tensin homolog; Raf, Raf signaling protein; RAS, RAS signaling protein; RB/E2F, retinoblastoma protein/transcription factor; TSC2, TSC complex subunit 2
